2-isocapryloyl-3S-(phosphooxy)methyl-gamma-butyrolactone phosphate (cpd34432) in ModelSEED biochemistry

formula C13H21O7P, charge -2, mass 320.278; SMILES CC(C)CCCCC(=O)[C@@H]1C(=O)OC[C@H]1COP(=O)([O-])[O-]; InChIKey SVSJADIUUOOBST-CMPLNLGQSA-L

Synonyms: [(3S,4R)-4-(6-methylheptanoyl)-5-oxooxolan-3-yl]methyl phosphate; [(3S)-4-(6-methylheptanoyl)-5-oxooxolan-3-yl]methyl phosphate; [(3S,4R)-4-(6-methylheptanoyl)-5-oxotetrahydrofuran-3-yl]methyl phosphate

MetaCyc CPD-19888; ChEBI 138605

Consumed in:
- NADP + 2-isocapryloyl-3S-(phosphooxy)methyl-gamma-butyrolactone phosphate => NADPH + H+ + [4-(6-methylheptanoyl)-5-oxo-2H-furan-3-yl]methyl phosphate (rxn41475, EC 1.3.1.113)
- H2O + 2-isocapryloyl-3S-(phosphooxy)methyl-gamma-butyrolactone phosphate => Phosphate + 2-isocapryloyl-3R-hydroxymethyl-gamma-butyrolactone (rxn42723)